Kupffer's vesicle development enabled by cdon Drer
GO-CAM causal activity model. Organism: Danio rerio.

Activities:
1. activity of cdon [PMID 39239564]
   is causally upstream of or within Kupffer's vesicle development [PMID 39239564]

Gene products: cdon